Zymomonas mobilis ZM4 (BioModels BIOMD0000001088): Pantothenate and CoA biosynthesis
Organism: Zymomonas mobilis
15 reactions and 14 genes.
The model assigns no subsystems; reactions are grouped by the KEGG pathway of their KEGG reaction, so a group may be only a fragment of its pathway.

- L-Glutamate; L-Glutamic acid; L-Glutaminic acid; Glutamate + 3-Methyl-2-oxobutanoic acid; 3-Methyl-2-oxobutyric acid; 3-Methyl-2-oxobutanoate; 2-Oxo-3-methylbutanoate; 2-Oxoisovalerate; 2-Oxoisopentanoate; alpha-Ketovaline; 2-Ketovaline; 2-Keto-3-methylbutyric acid ⇌ 2-Oxoglutarate; Oxoglutaric acid; 2-Ketoglutaric acid; alpha-Ketoglutaric acid + L-Valine; 2-Amino-3-methylbutyric acid in the cytoplasm. branched-chain amino acid aminotransferase (EC 2.6.1.42), encoded by Q5NP23 [ZMO0913] or Q5NRB5 [ZMO0115].
- H2O;Water + 3-Methyl-2-oxobutanoic acid; 3-Methyl-2-oxobutyric acid; 3-Methyl-2-oxobutanoate; 2-Oxo-3-methylbutanoate; 2-Oxoisovalerate; 2-Oxoisopentanoate; alpha-Ketovaline; 2-Ketovaline; 2-Keto-3-methylbutyric acid + 5,10-Methylenetetrahydrofolate; (6R)-5,10-Methylenetetrahydrofolate; 5,10-Methylene-THF → Tetrahydrofolate; 5,6,7,8-Tetrahydrofolate; Tetrahydrofolic acid; THF; (6S)-Tetrahydrofolate; (6S)-Tetrahydrofolic acid; (6S)-THFA + 2-Dehydropantoate in the cytoplasm. 3-methyl-2-oxobutanoate hydroxymethyltransferase (EC 2.1.2.11), encoded by Q5NL34 [ZMO1952] or Q5NL16 [ZMO1970].
- NADPH; TPNH; Reduced nicotinamide adenine dinucleotide phosphate + H+;Hydron + 2-Dehydropantoate → NADP+; NADP; Nicotinamide adenine dinucleotide phosphate; beta-Nicotinamide adenine dinucleotide phosphate; TPN; Triphosphopyridine nucleotide; beta-NADP+ + (R)-Pantoate; Pantoate; Pantoic acid in the cytoplasm. 2-oxopantoate reductase (EC 1.1.1.169), no gene assigned.
- ATP; Adenosine 5'-triphosphate + beta-Alanine; 3-Aminopropionic acid; 3-Aminopropanoate + (R)-Pantoate; Pantoate; Pantoic acid → Diphosphate; Diphosphoric acid; Pyrophosphate; Pyrophosphoric acid; PPi + AMP; Adenosine 5'-monophosphate; Adenylic acid; Adenylate; 5'-AMP; 5'-Adenylic acid; 5'-Adenosine monophosphate; Adenosine 5'-phosphate + H+;Hydron + Pantothenate; Pantothenic acid; (R)-Pantothenate in the cytoplasm. pantoate--beta-alanine ligase (EC 6.3.2.1), encoded by ZMO1971.
- 2 Pyruvate; Pyruvic acid; 2-Oxopropanoate; 2-Oxopropanoic acid; Pyroracemic acid + 2 H+;Hydron → CO2; Carbon dioxide + 2-Acetolactate in the cytoplasm. acetolactate synthase I/II/III large subunit AND acetolactate synthase I/III small subunit (EC 2.2.1.6), encoded by Q5NPP9 [ZMO0687] and Q5NNE7 [ZMO1139] and Q5NNE6 [ZMO1140].
- NADPH; TPNH; Reduced nicotinamide adenine dinucleotide phosphate + 2-Acetolactate → NADP+; NADP; Nicotinamide adenine dinucleotide phosphate; beta-Nicotinamide adenine dinucleotide phosphate; TPN; Triphosphopyridine nucleotide; beta-NADP+ + (R)-2,3-Dihydroxy-3-methylbutanoate; (R)-2,3-Dihydroxy-isovalerate; (R)-2,3-Dihydroxy-isovaleric acid; (2R)-2,3-Dihydroxy-3-methylbutanoate in the cytoplasm. ketol-acid reductoisomerase (EC 1.1.1.86), encoded by Q9X5F8 [ZMO1141].
- L-Aspartate; L-Aspartic acid; 2-Aminosuccinic acid; L-Asp + H+;Hydron → CO2; Carbon dioxide + beta-Alanine; 3-Aminopropionic acid; 3-Aminopropanoate in the cytoplasm. aspartate alpha-decarboxylase (EC 4.1.1.11), no gene assigned.
- H+;Hydron + (R)-4'-Phosphopantothenoyl-L-cysteine; N-[(R)-4'-Phosphopantothenoyl]-L-cysteine → CO2; Carbon dioxide + Pantetheine 4'-phosphate; 4'-Phosphopantetheine; Phosphopantetheine; D-Pantetheine 4'-phosphate in the cytoplasm. phosphopantothenoylcysteine decarboxylase (EC 4.1.1.36), encoded by Q5NN96 [ZMO1190].
- ATP; Adenosine 5'-triphosphate + H+;Hydron + Pantetheine 4'-phosphate; 4'-Phosphopantetheine; Phosphopantetheine; D-Pantetheine 4'-phosphate → Diphosphate; Diphosphoric acid; Pyrophosphate; Pyrophosphoric acid; PPi + Dephospho-CoA; Dephosphocoenzyme A; 3'-Dephospho-CoA in the cytoplasm. pantetheine-phosphate adenylyltransferase (EC 2.7.7.3), encoded by Q9RME4 [ZMO0854].
- ATP; Adenosine 5'-triphosphate + Dephospho-CoA; Dephosphocoenzyme A; 3'-Dephospho-CoA → ADP; Adenosine 5'-diphosphate + CoA; Coenzyme A; CoA-SH + H+;Hydron in the cytoplasm. dephospho-CoA kinase (EC 2.7.1.24), encoded by Q5NRJ0 [ZMO0040].
- CoA; Coenzyme A; CoA-SH + Apo-[acyl-carrier-protein] → Adenosine 3',5'-bisphosphate; PAP; 3'-Phosphoadenylate; Phosphoadenosine phosphate + H+;Hydron + Acyl-carrier protein; ACP; [Acyl-carrier protein]; Holo-[acyl-carrier protein] in the cytoplasm. holo-[acyl-carrier protein]synthase (EC 2.7.8.7), encoded by Q5NLS7 [ZMO1709].
- ATP; Adenosine 5'-triphosphate + Pantothenate; Pantothenic acid; (R)-Pantothenate → ADP; Adenosine 5'-diphosphate + H+;Hydron + D-4'-Phosphopantothenate; (R)-4'-Phosphopantothenate in the cytoplasm. type III pantothenate kinase (EC 2.7.1.33), encoded by Q5NLB9 [ZMO1867].
- CTP; Cytidine 5'-triphosphate; Cytidine triphosphate + L-Cysteine; L-2-Amino-3-mercaptopropionic acid + D-4'-Phosphopantothenate; (R)-4'-Phosphopantothenate → Diphosphate; Diphosphoric acid; Pyrophosphate; Pyrophosphoric acid; PPi + CMP; Cytidine-5'-monophosphate; Cytidylic acid + H+;Hydron + (R)-4'-Phosphopantothenoyl-L-cysteine; N-[(R)-4'-Phosphopantothenoyl]-L-cysteine in the cytoplasm. phosphopantothenate--cysteine ligase (EC 6.3.2.5), encoded by Q5NN96 [ZMO1190].
- ATP; Adenosine 5'-triphosphate + N-((R)-Pantothenoyl)-L-cysteine; D-Pantothenoyl-L-cysteine; N-Pantothenoylcysteine → ADP; Adenosine 5'-diphosphate + H+;Hydron + (R)-4'-Phosphopantothenoyl-L-cysteine; N-[(R)-4'-Phosphopantothenoyl]-L-cysteine in the cytoplasm. type III pantothenate kinase (EC 2.7.1.33), encoded by Q5NLB9 [ZMO1867].
- ATP; Adenosine 5'-triphosphate + Pantetheine; (R)-Pantetheine → ADP; Adenosine 5'-diphosphate + H+;Hydron + Pantetheine 4'-phosphate; 4'-Phosphopantetheine; Phosphopantetheine; D-Pantetheine 4'-phosphate in the cytoplasm. type III pantothenate kinase (EC 2.7.1.33), encoded by Q5NLB9 [ZMO1867].

Genes: Q5NPP9, Q5NNE7, Q5NNE6, Q5NP23, Q5NRB5, Q9X5F8, Q5NL34, Q5NL16, ZMO1971, Q5NLB9, Q5NN96, Q5NLS7, Q9RME4, Q5NRJ0